Target: hsa-miR-409-5p
Organism: Homo sapiens
Identifier: MIMAT0001638

Regulation collected from pathway and interaction resources:
- HNF4A (Hepatocyte nuclear factor 4-alpha) induces transcription of hsa-miR-409-5p [TransmiR; PMID 23775631]